MNXR172681: reaction in the MetaNetX namespace

Reaction: Human serum albumin + L-tryptophan = HSA-Tryptophan-Complex
Not balanced or not checked.

The same reaction in each source database:
- SABIO-RK 14872: L-Tryptophan + Human serum albumin = HSA-Tryptophan-Complex
